Epidermolysis Bullosa Progressiva
Organism: Homo sapiens
Source: DisGeNet, disease

Members (5):
1. COL17A1, ITGB4, LAMA3, LAMB3, LAMC2